Type: complex
Organism: Homo sapiens

Curated causal relations that act on it:
1. VIPAS39 (Spermatogenesis-defective protein 39 homolog) is a component of [this complex].
  Evidence (PMID 29778605; Homo sapiens, HEK-293 cell): It has been recently suggested that VPS33B and VIPAR comprise two subunits of a novel multi-subunit tethering complex (named "CHEVI")
2. VPS33B (Vacuolar protein sorting-associated protein 33B) is a component of [this complex].
  Evidence (PMID 29778605; Homo sapiens, HEK-293 cell): It has been recently suggested that VPS33B and VIPAR comprise two subunits of a novel multi-subunit tethering complex (named "CHEVI")

Regulated entity: CHEVI complex
Identifier: SIGNOR-C269
Members: VPS33B, VIPAS39